Category: Tremor, Neonatal
Organism: Homo sapiens
Source: DisGeNet, disease

Members (9):
ACHE, ADORA2A, ADRB2, ATP7A, CHRM4, CYP2D6, HTR1A, SCN8A, TRH